One subsystem of iCstr1054FB23 (BioModels MODEL2304270001), a genome-scale metabolic model of Corynebacterium striatum: 125 reactions and 131 genes.

1. 3-hydroxycinnamate hydroxylase, EC 1.14.13.127
   3-hydroxycinnamic acid + H+ + NADH + O2 => 2,3-dihydroxicinnamic acid + H2O + NAD+  (default)
   Genes: I6I11_08980
   Rhea 27846, 27847; KEGG R06787; MetaNetX MNXR94893

2. 2,3-dihydroxycinnamate 1,2-dioxygenase, EC 1.13.11.16
   2,3-dihydroxicinnamic acid + O2 => H+ + 2-hydroxy-6-ketononatrienedioate  (default)
   KEGG R06788; MetaNetX MNXR97379

3. L-aminoadipate-semialdehyde dehydrogenase (NADH), EC 1.2.1.31
   L 2 Aminoadipate 6 semialdehyde + H2O + NAD+ => L 2 Aminoadipate + 2 H+ + NADH  (default)
   Genes: I6I11_12775
   Rhea 12308, 12309; KEGG R03102; MetaNetX MNXR95158

4. 2 aminoadipate transaminase, EC 2.6.1.39
   2 Oxoadipate + L-Glutamate <=> L 2 Aminoadipate + 2-Oxoglutarate  (default)
   Genes: I6I11_10105
   Rhea 12601, 12602; KEGG R01939; MetaNetX MNXR95160

5. 4-aminobutyrate transaminase, EC 2.6.1.19
   4-Aminobutanoate + 2-Oxoglutarate => L-Glutamate + Succinic semialdehyde  (default)
   Genes: I6I11_12845
   Rhea 23352, 23353; KEGG R01648; MetaNetX MNXR95186

6. L-alanine transaminase, EC 2.6.1.2
   2-Oxoglutarate + L-Alanine <=> L-Glutamate + Pyruvate  (default)
   Genes: I6I11_07460 or I6I11_00975
   Rhea 19453, 19454; KEGG R00258; MetaNetX MNXR95698

7. 5-aminopentanoate:2-oxoglutarate aminotransferase, EC 2.6.1.48
   5-Aminopentanoate + 2-Oxoglutarate <=> L-Glutamate + 5-Oxopentanoate  (default)
   Rhea 10212, 10213; KEGG R02274; MetaNetX MNXR95904

8. Aspartate transaminase, EC 2.6.1.1
   2-Oxoglutarate + L-Aspartate <=> L-Glutamate + Oxaloacetate  (default)
   Genes: I6I11_07460 or I6I11_12780
   Rhea 21824, 21825; KEGG R00355; MetaNetX MNXR96079

9. Glutamine synthetase, EC 6.3.1.2
   ATP + L-Glutamate + Ammonium => ADP + L-Glutamine + H+ + Phosphate  (default)
   Genes: I6I11_04960 or I6I11_05035
   Rhea 16169, 16170; KEGG R00253; MetaNetX MNXR100024

10. Glutamate dehydrogenase (NADP), EC 1.4.1.13, 1.4.1.3, 1.4.1.4
   L-Glutamate + H2O + NADP+ <=> 2-Oxoglutarate + H+ + NADPH + Ammonium  (default)
   Genes: I6I11_04385
   Rhea 11612, 11613; KEGG R00248; MetaNetX MNXR100086

11. Isocitrate dehydrogenase (NADP), EC 1.1.1.42
   Isocitrate + NADP+ <=> 2-Oxoglutarate + CO2 + NADPH  (default)
   Genes: I6I11_12135 or I6I11_12160
   Rhea 19629, 19630; KEGG R00267; MetaNetX MNXR100781

12. Succinyldiaminopimelate transaminase, EC 2.6.1.17
   2-Oxoglutarate + N-Succinyl-LL-2,6-diaminoheptanedioate <=> L-Glutamate + N-Succinyl-2-L-amino-6-oxoheptanedioate  (default)
   Genes: I6I11_13340 or I6I11_00975 or I6I11_02840
   Rhea 11960, 11961; KEGG R04475; MetaNetX MNXR104301

13. Glutamyl-tRNA synthetase, EC 6.1.1.17, 6.1.1.24
   ATP + L-Glutamate + TRNA (Glu) => AMP + L-Glutamyl-tRNA(Glu) + Diphosphate  (default)
   Genes: I6I11_10055 or I6I11_01920
   KEGG R05578; MetaNetX MNXR100295

14. Glutamyl-tRNA reductase, EC 1.2.1.70
   L-Glutamyl-tRNA(Glu) + H+ + NADPH => L-Glutamate 1-semialdehyde + NADP+ + TRNA (Glu)  (default)
   Genes: I6I11_10925
   KEGG R04109; MetaNetX MNXR100294

15. Glutamate-1-semialdehyde aminotransferase, EC 5.4.3.8
   L-Glutamate 1-semialdehyde <=> 5-Amino-4-oxopentanoate  (default)
   Genes: I6I11_11010
   Rhea 14265, 14266; KEGG R02272; MetaNetX MNXR99850

16. Porphobilinogen synthase, EC 4.2.1.24
   2 5-Amino-4-oxopentanoate => 2 H2O + H+ + Porphobilinogen  (default)
   Genes: I6I11_10940
   Rhea 24064, 24065; KEGG R00036; MetaNetX MNXR103095

17. Hydroxymethylbilane synthase, EC 2.5.1.61, 4.3.1.8
   H2O + 4 Porphobilinogen => Hydroxymethylbilane + 4 Ammonium  (default)
   Genes: I6I11_10930
   Rhea 13185, 13186; KEGG R00084; MetaNetX MNXR100658

18. Uroporphyrinogen-III synthase, EC 4.2.1.75
   Hydroxymethylbilane => H2O + Uroporphyrinogen III  (default)
   Genes: I6I11_10935
   Rhea 18965, 18966; KEGG R03165; MetaNetX MNXR105139

19. Uroporphyrinogen methyltransferase, EC 2.1.1.107
   2 S-Adenosyl-L-methionine + Uroporphyrinogen III => 2 S-Adenosyl-L-homocysteine + Dihydrosirohydrochlorin + H+  (default)
   Genes: I6I11_12970
   Rhea 32459, 32460; KEGG R03194; MetaNetX MNXR105137

20. Sirohydrochlorin dehydrogenase (NAD), EC 1.3.1.76
   Dihydrosirohydrochlorin + NAD+ => 2 H+ + NADH + Sirohydrochlorin  (default)
   Genes: I6I11_12970
   Rhea 15613, 15614; KEGG R03947; MetaNetX MNXR104373

21. Phosphoserine transaminase, EC 2.6.1.52
   3-Phosphohydroxypyruvate + L-Glutamate => 2-Oxoglutarate + O-Phospho-L-serine  (default)
   Genes: I6I11_13410
   Rhea 14329, 14330; KEGG R04173; MetaNetX MNXR103225

22. Phosphoserine phosphatase (L-serine), EC 3.1.3.3
   H2O + O-Phospho-L-serine => Phosphate + L-Serine  (default)
   Genes: I6I11_02330 or (I6I11_09370 and I6I11_10915 and I6I11_06370)
   Rhea 21208, 21209; KEGG R00582; MetaNetX MNXR103260

23. Glycine hydroxymethyltransferase, reversible, EC 2.1.2.1
   L-Serine + 5,6,7,8-Tetrahydrofolate <=> Glycine + H2O + 5,10-Methylenetetrahydrofolate  (default)
   Genes: I6I11_00665
   Rhea 15481, 15482; KEGG R00945; MetaNetX MNXR100142

24. Methylenetetrahydrofolate dehydrogenase (NADP), EC 1.5.1.5
   5,10-Methylenetetrahydrofolate + NADP+ <=> 5,10-Methenyltetrahydrofolate + NADPH  (default)
   Genes: I6I11_12050
   Rhea 22812, 22813; KEGG R01220; MetaNetX MNXR101749

25. Methenyltetrahydrofolate cyclohydrolase, EC 1.5.1.15, 3.5.4.9
   H2O + 5,10-Methenyltetrahydrofolate <=> 10-Formyltetrahydrofolate + H+  (default)
   Genes: I6I11_12050 or I6I11_02460
   Rhea 23700, 23701; KEGG R01655; MetaNetX MNXR101748

26. 5,10-methylenetetrahydrofolate reductase (NADH), EC 1.5.1.20
   H+ + 5,10-Methylenetetrahydrofolate + NADH => 5-Methyltetrahydrofolate + NAD+  (default)
   Genes: I6I11_09290
   Rhea 19821, 19822; KEGG R07168; MetaNetX MNXR101751

27. 5 10 methylenetetrahydrofolatereductase  NADPH, EC 1.5.1.20
   H+ + 5,10-Methylenetetrahydrofolate + NADPH => 5-Methyltetrahydrofolate + NADP+  (default)
   Genes: I6I11_09290
   Rhea 19817, 19818; KEGG R01224; MetaNetX MNXR101752

28. Serine O-acetyltransferase, EC 2.3.1.30
   Acetyl-CoA + L-Serine <=> O-Acetyl-L-serine + CoA  (default)
   Genes: I6I11_06540
   Rhea 24560, 24561; KEGG R00586; MetaNetX MNXR104275

29. Cysteine synthase, EC 2.5.1.47, 2.5.1.65
   O-Acetyl-L-serine + Hydrogen sulfide => Acetate + L-Cysteine  (default)
   Genes: I6I11_06535
   Rhea 14829, 14830; KEGG R00897; MetaNetX MNXR97007

30. Acetate kinase, EC 2.7.2.1, 2.7.2.15
   Acetate + ATP <=> Acetyl phosphate + ADP  (default)
   Genes: I6I11_07215 or I6I11_07240
   Rhea 11352, 11353; KEGG R00315; MetaNetX MNXR95269

31. Phosphotransacetylase, EC 2.3.1.8
   Acetyl-CoA + Phosphate <=> Acetyl phosphate + CoA  (default)
   Genes: I6I11_07220
   Rhea 19521, 19522; KEGG R00230; MetaNetX MNXR103319

32. Succinyl-CoA:acetate CoA transferase, EC 2.8.3.18
   Acetate + Succinyl-CoA <=> Acetyl-CoA + Succinate  (default)
   Genes: I6I11_06610
   Rhea 35711, 35712; KEGG R10343; MetaNetX MNXR104636

33. Acetyl-CoA C-acetyltransferase, EC 2.3.1.9
   2 Acetyl-CoA <=> Acetoacetyl-CoA + CoA  (default)
   Genes: I6I11_08690 or I6I11_12565 or I6I11_00340
   Rhea 21036, 21037; KEGG R00238; MetaNetX MNXR95194

34. 3-hydroxyacyl-CoA dehydrogenase (acetoacetyl-CoA), EC 1.1.1.35
   Acetoacetyl-CoA + H+ + NADH <=> (S)-3-Hydroxybutanoyl-CoA + NAD+  (default)
   Genes: I6I11_08700 or I6I11_00375
   Rhea 30799, 30800; KEGG R01975; MetaNetX MNXR100541

35. 3-hydroxyacyl-CoA dehydratase (3-hydroxybutanoyl-CoA), EC 4.2.1.150, 4.2.1.17, 4.2.1.55
   (S)-3-Hydroxybutanoyl-CoA <=> Crotonoyl-CoA + H2O  (default)
   Genes: I6I11_08685 or I6I11_08695 or I6I11_00350
   Rhea 26558, 26559; KEGG R03026; MetaNetX MNXR97883

36. 3-hydroxyacyl-CoA dehydrogenase (acetoacetyl-CoA), EC 1.1.1.35
   (S)-3-Hydroxybutanoyl-CoA + NAD+ => Acetoacetyl-CoA + H+ + NADH  (default)
   Genes: I6I11_08700 or I6I11_00375
   Rhea 30799, 30800; KEGG R01975; MetaNetX MNXR100541

37. Acetyl-CoA carboxylase, EC 6.4.1.2
   Acetyl-CoA + ATP + Bicarbonate => ADP + H+ + Malonyl CoA + Phosphate  (default)
   Genes: I6I11_12325 or I6I11_12590
   Rhea 11308, 11309; KEGG R00742; MetaNetX MNXR95219

38. Citrate synthase, EC 2.3.3.1, 2.3.3.16, 2.3.3.3
   Acetyl-CoA + H2O + Oxaloacetate => Citrate + CoA + H+  (default)
   Genes: I6I11_13415
   Rhea 16845, 16846; KEGG R00351; MetaNetX MNXR96920

39. Succinyl-CoA synthetase (ADP-forming), EC 6.2.1.5
   ATP + CoA + Succinate <=> ADP + Phosphate + Succinyl-CoA  (default)
   Genes: I6I11_06610 or (I6I11_09225 and I6I11_09230)
   Rhea 17661, 17662; KEGG R00405; MetaNetX MNXR104635

40. 3-oxoadipate CoA-transferase, EC 2.8.3.6
   3-Oxoadipate + Succinyl-CoA => 3-Oxoadipyl-CoA + Succinate  (default)
   Rhea 12048, 12049; KEGG R02990; MetaNetX MNXR94940

41. 3-oxoadipyl-CoA thiolase, EC 2.3.1.16, 2.3.1.174
   CoA + 3-Oxoadipyl-CoA => Acetyl-CoA + Succinyl-CoA  (default)
   Genes: I6I11_08690
   Rhea 19481, 19482; KEGG R00829; MetaNetX MNXR94967

42. Succinyl-coA reductase (NADPH), EC 1.2.1.76
   H+ + NADPH + Succinyl-CoA <=> CoA + NADP+ + Succinic semialdehyde  (default)
   Genes: I6I11_08940
   Rhea 26450, 26451; KEGG R09280; MetaNetX MNXR104542

43. Succinate-semialdehyde dehydrogenase (NAD), EC 1.2.1.16, 1.2.1.24
   H2O + NAD+ + Succinic semialdehyde => 2 H+ + NADH + Succinate  (default)
   Genes: I6I11_08940 or I6I11_12850 or I6I11_12860 or I6I11_00815
   Rhea 13217, 13218; KEGG R00713; MetaNetX MNXR104540

44. Succinate-semialdehyde dehydrogenase (NADP), EC 1.2.1.16, 1.2.1.79
   H2O + NADP+ + Succinic semialdehyde => 2 H+ + NADPH + Succinate  (default)
   Genes: I6I11_08940 or I6I11_09890 or I6I11_12850 or I6I11_12860 or I6I11_00815
   Rhea 13213, 13214; KEGG R00714; MetaNetX MNXR104541

45. Tetrahydrodipicolinate succinylase, EC 2.3.1.117
   H2O + Succinyl-CoA + 2,3,4,5-Tetrahydrodipicolinate => CoA + N-Succinyl-2-L-amino-6-oxoheptanedioate  (default)
   Genes: I6I11_01000
   Rhea 17325, 17326; KEGG R04365; MetaNetX MNXR104806

46. Malate dehydrogenase, EC 1.1.1.299, 1.1.1.37
   L-Malate + NAD+ <=> H+ + NADH + Oxaloacetate  (default)
   Genes: I6I11_05540 or I6I11_05865
   Rhea 21432, 21433; KEGG R00342; MetaNetX MNXR101439

47. Phosphoenolpyruvate carboxykinase (GTP), EC 4.1.1.32
   GTP + Oxaloacetate => CO2 + GDP + Phosphoenolpyruvate  (default)
   Genes: I6I11_07975
   Rhea 10388, 10389; KEGG R00431; MetaNetX MNXR102487

48. Enolase, EC 4.2.1.11
   D-Glycerate 2-phosphate <=> H2O + Phosphoenolpyruvate  (default)
   Genes: I6I11_00575
   Rhea 10164, 10165; KEGG R00658; MetaNetX MNXR97932

49. Phosphoenolpyruvate carboxylase, EC 4.1.1.31
   CO2 + H2O + Phosphoenolpyruvate => H+ + Oxaloacetate + Phosphate  (default)
   Genes: I6I11_12110
   Rhea 23072, 23073; KEGG R00345; MetaNetX MNXR103096

50. Pyruvate kinase, EC 2.7.1.40
   ADP + H+ + Phosphoenolpyruvate => ATP + Pyruvate  (default)
   Genes: I6I11_04415
   Rhea 18157, 18158; KEGG R00200; MetaNetX MNXR103371

51. D-lactate dehydrogenase, EC 1.1.1.28
   D-Lactate + NAD+ <=> H+ + NADH + Pyruvate  (default)
   Genes: I6I11_05740
   Rhea 16369, 16370; KEGG R00704; MetaNetX MNXR101037

52. L-lactate dehydrogenase, EC 1.1.1.27
   L-Lactate + NAD+ <=> H+ + NADH + Pyruvate  (default)
   Genes: I6I11_08230
   Rhea 23444, 23445; KEGG R00703; MetaNetX MNXR101040

53. Pyruvate carboxylase, EC 6.4.1.1
   ATP + Bicarbonate + Pyruvate => ADP + H+ + Oxaloacetate + Phosphate  (default)
   Genes: I6I11_12315
   Rhea 20844, 20845; KEGG R00344; MetaNetX MNXR102391

54. Pyruvate dehydrogenase, EC 1.2.1.51, 1.2.4.1, 1.8.1.4, 2.3.1.12
   CoA + NAD+ + Pyruvate => Acetyl-CoA + CO2 + NADH  (default)
   Genes: (I6I11_04870 and I6I11_05115) or (I6I11_10550 and I6I11_04870 and I6I11_05115)
   Rhea 28042, 28043; KEGG R00209; MetaNetX MNXR102425

55. Pyruvate formate lyase, EC 2.3.1.54
   CoA + Pyruvate => Acetyl-CoA + Formate  (default)
   Genes: I6I11_06275 or I6I11_06285 or (I6I11_06275 and I6I11_06285)
   Rhea 11844, 11845; KEGG R00212; MetaNetX MNXR102514

56. Formate dehydrogenase, EC 1.2.1.2
   Formate + NAD+ => CO2 + NADH  (default)
   Genes: I6I11_11595 or (I6I11_00880 and I6I11_00875)
   Rhea 15985, 15986; KEGG R00519; MetaNetX MNXR99475

57. Formate-tetrahydrofolate ligase, EC 6.3.4.3
   ATP + Formate + 5,6,7,8-Tetrahydrofolate => 10-Formyltetrahydrofolate + ADP + Phosphate  (default)
   Genes: I6I11_02460
   Rhea 20221, 20222; KEGG R00943; MetaNetX MNXR99672

58. Glutarate-semialdehyde:NAD+ oxidoreductase, EC 1.2.1.20
   H2O + NAD+ + 5-Oxopentanoate <=> Glutarate + 2 H+ + NADH  (default)
   Genes: I6I11_08940 or I6I11_12860
   Rhea 12064, 12065; KEGG R02401; MetaNetX MNXR102248

59. Aldehyde dehydrogenase (phenylacetaldehyde, NAD), EC 1.2.1.39, 1.2.1.5
   H2O + NAD+ + Phenylacetaldehyde <=> 2 H+ + NADH + Phenylacetic acid  (default)
   Genes: I6I11_07350
   Rhea 21392, 21393; KEGG R02536; MetaNetX MNXR95743

60. Phenylacetate-CoA ligase, EC 6.2.1.30
   ATP + CoA + Phenylacetic acid => AMP + Phenylacetyl-CoA + Diphosphate  (default)
   Genes: I6I11_08645
   Rhea 20956, 20957; KEGG R02539; MetaNetX MNXR102315

61. Allantoate amidinohydrolase  reversible, EC 3.5.3.4
   Allantoate + H2O <=> (-)-Ureidoglycolate + Urea  (default)
   Rhea 11016, 11017; KEGG R02422; MetaNetX MNXR95767

62. Allophanate hydrolase, EC 3.5.1.54
   Allophanate + H2O + 3 H+ => 2 CO2 + 2 Ammonium  (default)
   Genes: I6I11_12595
   Rhea 19029, 19030; KEGG R00005; MetaNetX MNXR95786

63. L-ascorbate 6-phosphate lactonase, EC 3.1.1.-
   L-ascorbate-6-phosphate + H2O => 3-keto-L-gulonate-6-phosphate + H+  (default)
   Rhea 28803, 28804; KEGG R07677; MetaNetX MNXR138067

64. 3-keto-L-gulonate 6-phosphate decarboxylase, EC 4.1.1.85
   3-keto-L-gulonate-6-phosphate + H+ => CO2 + L-Xylulose 5-phosphate  (default)
   Rhea 14353, 14354; KEGG R07125; MetaNetX MNXR100935

65. L-xylulose 5-phosphate 3-epimerase, EC 5.-.-.-, 5.1.3.22
   L-Xylulose 5-phosphate => L-Ribulose 5-phosphate  (default)
   Rhea 18497, 18498; KEGG R03244; MetaNetX MNXR105224

66. L-ribulose-phosphate 4-epimerase, EC 5.1.3.4
   L-Ribulose 5-phosphate <=> D-Xylulose 5-phosphate  (default)
   Rhea 22368, 22369; KEGG R05850; MetaNetX MNXR103434

67. Ribulose 5-phosphate 3-epimerase, EC 5.1.3.1
   D-Ribulose 5-phosphate <=> D-Xylulose 5-phosphate  (default)
   Genes: I6I11_02140
   Rhea 13677, 13678; KEGG R01529; MetaNetX MNXR104083

68. Transketolase, EC 2.2.1.1
   D-Erythrose 4-phosphate + D-Xylulose 5-phosphate <=> D-Fructose 6-phosphate + Glyceraldehyde 3-phosphate  (default)
   Genes: I6I11_02230
   Rhea 27626, 27627; KEGG R01830; MetaNetX MNXR104869

69. Transaldolase, EC 2.2.1.2
   Glyceraldehyde 3-phosphate + Sedoheptulose 7-phosphate <=> D-Erythrose 4-phosphate + D-Fructose 6-phosphate  (default)
   Genes: I6I11_02225
   Rhea 17053, 17054; KEGG R01827; MetaNetX MNXR104715

70. Fructose-bisphosphate aldolase, EC 4.1.2.13
   D-Fructose 1,6-bisphosphate <=> Dihydroxyacetone phosphate + Glyceraldehyde 3-phosphate  (default)
   Genes: I6I11_07270
   Rhea 14729, 14730; KEGG R01068; MetaNetX MNXR99459

71. Methylglyoxal synthase, EC 4.2.3.3
   Dihydroxyacetone phosphate => Methylglyoxal + Phosphate  (default)
   Genes: none (spontaneous)
   Rhea 17937, 17938; KEGG R01016; MetaNetX MNXR101551

72. Triose-phosphate isomerase, EC 5.3.1.1
   Dihydroxyacetone phosphate <=> Glyceraldehyde 3-phosphate  (default)
   Genes: I6I11_02200
   Rhea 18585, 18586; KEGG R01015; MetaNetX MNXR104918

73. Glyceraldehyde-3-phosphate dehydrogenase, EC 1.2.1.12, 1.2.1.59
   Glyceraldehyde 3-phosphate + NAD+ + Phosphate <=> 3-Phospho-D-glyceroyl phosphate + H+ + NADH  (default)
   Genes: I6I11_00435 or I6I11_02190
   Rhea 10300, 10301; KEGG R01061; MetaNetX MNXR100040

74. Phosphoglycerate kinase, EC 2.7.2.3
   3-Phospho-D-glycerate + ATP <=> 3-Phospho-D-glyceroyl phosphate + ADP  (default)
   Genes: I6I11_02195
   Rhea 14801, 14802; KEGG R01512; MetaNetX MNXR102538

75. Aspartate kinase, EC 2.7.2.4
   L-Aspartate + ATP <=> 4-Phospho-L-aspartate + ADP  (default)
   Genes: I6I11_10170
   Rhea 23776, 23777; KEGG R00480; MetaNetX MNXR96085

76. Aspartate-semialdehyde dehydrogenase, EC 1.2.1.11
   L-Aspartate 4-semialdehyde + NADP+ + Phosphate <=> 4-Phospho-L-aspartate + H+ + NADPH  (default)
   Genes: I6I11_10175
   Rhea 24284, 24285; KEGG R02291; MetaNetX MNXR96039

77. Cyanide sulfurtransferase, EC 2.8.1.1
   Hydrogen cyanide + Thiosulfate => 2 H+ + Sulfite + Thiocyanate  (default)
   Genes: I6I11_07050 or I6I11_07295 or I6I11_12330
   Rhea 16881, 16882; KEGG R01931; MetaNetX MNXR138187

78. Sulfite reductase (NADPH2), EC 1.8.1.2
   4 H+ + 3 NADPH + Sulfite => 3 H2O + Hydrogen sulfide + 3 NADP+  (default)
   Genes: I6I11_12125
   Rhea 13801, 13802; KEGG R00858; MetaNetX MNXR104650

79. Dihydroxyacetone kinase, EC 2.7.1.29
   ATP + Dihydroxyacetone => ADP + Dihydroxyacetone phosphate + H+  (default)
   Genes: I6I11_05180
   Rhea 15773, 15774; KEGG R01011; MetaNetX MNXR97361

80. 3 4 dihydroxyphenylacetate 2 3 dioxygenase, EC 1.13.11.15
   3-4-Dihydroxyphenylacetate + O2 => 2-Hydroxy-5-carboxymethylmuconate-Semialdehyde + H+  (default)
   Rhea 15633, 15634; KEGG R03303; MetaNetX MNXR94835

81. 4 carboxy 2 hydroxymuconate 6 semialdehyde dehydrogenase, EC 1.1.1.312, 1.2.1.60
   2-Hydroxy-5-carboxymethylmuconate-Semialdehyde + H2O + NAD+ => 5-Carboxymethyl-2-hydroxymuconate + 2 H+ + NADH  (default)
   Genes: I6I11_08960
   Rhea 15681, 15682; KEGG R04418; MetaNetX MNXR94997

82. 5 carboxymethyl 2 hydroxymuconate delta isomerase, EC 5.3.3.10
   5-Carboxymethyl-2-hydroxymuconate => 5-Carboxy-2-oxohept-3-enedioate  (default)
   KEGG R04379; MetaNetX MNXR142618

83. Fumarase, EC 4.2.1.2
   Fumarate + H2O <=> L-Malate  (default)
   Genes: I6I11_00735
   Rhea 12460, 12461; KEGG R01082; MetaNetX MNXR99705

84. Glycolaldehyde dehydrogenase, EC 1.2.1.21
   Glycolaldehyde + H2O + NAD+ => Glycolate + 2 H+ + NADH  (default)
   Genes: I6I11_07350
   Rhea 20001, 20002; KEGG R01333; MetaNetX MNXR100060

85. Glycolate oxidase, EC 1.1.3.15
   Glycolate + O2 => Glyoxylate + Hydrogen peroxide  (default)
   Genes: I6I11_01145
   Rhea 25311, 25312; KEGG R00475; MetaNetX MNXR100338

86. Glycolate dehydrogenase (NAD), EC 1.1.1.26, 1.1.1.29, 1.1.1.79
   Glyoxylate + H+ + NADH => Glycolate + NAD+  (default)
   Genes: I6I11_10995 or I6I11_05730
   Rhea 18229, 18230; KEGG R00717; MetaNetX MNXR100331

87. Glycolate dehydrogenase (NADP), EC 1.1.1.79
   Glyoxylate + H+ + NADPH => Glycolate + NADP+  (default)
   Genes: I6I11_05730
   Rhea 10992, 10993; KEGG R00465; MetaNetX MNXR100332

88. Gluconokinase, EC 2.7.1.12
   ATP + D-Gluconate <=> 6-Phospho-D-gluconate + ADP + H+  (default)
   Rhea 19433, 19434; KEGG R01737; MetaNetX MNXR100390

89. Phosphogluconate dehydrogenase, EC 1.1.1.351, 1.1.1.44
   6-Phospho-D-gluconate + NADP+ => CO2 + NADPH + D-Ribulose 5-phosphate  (default)
   Genes: I6I11_02610
   Rhea 10116, 10117; KEGG R01528; MetaNetX MNXR100389

90. 4-hydroxy-2-oxopentanoate aldolase, EC 4.1.2.n4, 4.1.3.39
   4-Hydroxy-2-oxopentanoate => Acetaldehyde + Pyruvate  (default)
   KEGG R00750; MetaNetX MNXR100679

91. Alcohol dehydrogenase  reverse rxn  acetaldehyde   ethanol, EC 1.1.1.1, 1.1.1.71
   Acetaldehyde + H+ + NADH <=> Ethanol + NAD+  (default)
   Genes: I6I11_00535 or I6I11_01660 or I6I11_03615
   Rhea 25290, 25291; KEGG R00754; MetaNetX MNXR95725

92. Alcohol dehydrogenase (ethanol), EC 1.1.1.1, 1.1.1.71
   Ethanol + NAD+ <=> Acetaldehyde + H+ + NADH  (default)
   Genes: I6I11_00535
   Rhea 25290, 25291; KEGG R00754; MetaNetX MNXR95725

93. Alcohol dehydrogenase (ethanol, NADP), EC 1.1.1.1, 1.1.1.184, 1.1.1.2, 1.1.1.21, 1.1.1.71
   Ethanol + NADP+ <=> Acetaldehyde + H+ + NADPH  (default)
   Genes: I6I11_01660
   KEGG R00746; MetaNetX MNXR95726

94. Aldehyde dehydrogenase (acetaldehyde, NAD), EC 1.2.1.3, 1.2.1.5
   Acetaldehyde + H2O + NAD+ => Acetate + 2 H+ + NADH  (default)
   Genes: I6I11_07350 or I6I11_08925 or I6I11_12775
   Rhea 25294, 25295; KEGG R00710; MetaNetX MNXR95749

95. Aldehyde dehydrogenase (acetaldehyde, NADP), EC 1.2.1.-, 1.2.1.4, 1.2.1.5
   Acetaldehyde + H2O + NADP+ => Acetate + 2 H+ + NADPH  (default)
   Genes: I6I11_07350 or I6I11_08925
   Rhea 25298, 25299; KEGG R00711; MetaNetX MNXR95750

96. Hydroxypyruvate reductase (NADH), EC 1.1.1.26, 1.1.1.29, 1.1.1.81
   H+ + Hydroxypyruvate + NADH => (R)-Glycerate + NAD+  (default)
   Genes: I6I11_05730
   Rhea 17905, 17906; KEGG R01388; MetaNetX MNXR100325

97. Glycerate kinase, EC 2.7.1.165, 2.7.1.31
   ATP + (R)-Glycerate => D-Glycerate 2-phosphate + ADP + H+  (default)
   Genes: I6I11_03425 or I6I11_04390
   Rhea 27377, 27378; KEGG R08572; MetaNetX MNXR100329

98. Phosphoglycerate mutase, EC 5.4.2.1, 5.4.2.11, 5.4.2.12
   D-Glycerate 2-phosphate <=> 3-Phospho-D-glycerate  (default)
   Genes: I6I11_08195 or I6I11_10870 or I6I11_11015 or I6I11_05690
   Rhea 15901, 15902; KEGG R01518; MetaNetX MNXR102547

99. Phosphoglycerate dehydrogenase, EC 1.1.1.95
   3-Phospho-D-glycerate + NAD+ => 3-Phosphohydroxypyruvate + H+ + NADH  (default)
   Genes: I6I11_01845
   Rhea 12641, 12642; KEGG R01513; MetaNetX MNXR102527

100. Homoserine dehydrogenase (NADPH), EC 1.1.1.3
   L-Homoserine + NADP+ <=> L-Aspartate 4-semialdehyde + H+ + NADPH  (default)
   Genes: I6I11_01310
   Rhea 15761, 15762; KEGG R01775; MetaNetX MNXR100734

101. Homoserine kinase, EC 2.7.1.39
   ATP + L-Homoserine => ADP + H+ + O-Phospho-L-homoserine  (default)
   Genes: I6I11_01315
   Rhea 13985, 13986; KEGG R01771; MetaNetX MNXR100737

102. Threonine synthase, EC 4.2.3.1
   H2O + O-Phospho-L-homoserine => Phosphate + L-Threonine  (default)
   Genes: I6I11_05000
   Rhea 10840, 10841; KEGG R01466; MetaNetX MNXR104846

103. Threonine aldolase, EC 4.1.2.48, 4.1.2.5
   L-Threonine => Acetaldehyde + Glycine  (default)
   Genes: I6I11_11890
   Rhea 19625, 19626; KEGG R00751; MetaNetX MNXR104833

104. Lactaldehyde dehydrogenase, EC 1.2.1.22
   H2O + L-Lactaldehyde + NAD+ => 2 H+ + L-Lactate + NADH  (default)
   Genes: I6I11_07350
   Rhea 14277, 14278; KEGG R01446; MetaNetX MNXR101018

105. 2-oxo-hept-3-ene-1,7-dioate hydratase, EC 4.2.1.-
   2-Oxohept-3-ene-1,7-dioate + H2O => 2,4-Dihydroxyhept-2-enedioate  (default)
   Genes: I6I11_08950
   KEGG R04132; MetaNetX MNXR143260

106. 2,4-dihydroxyhept-2-ene-1,7-dioic acid aldolase, EC 4.1.2.52
   2,4-Dihydroxyhept-2-enedioate => Pyruvate + Succinic semialdehyde  (default)
   Genes: I6I11_08945
   KEGG R01647; MetaNetX MNXR138233

107. Propanoyl-CoA:NADP+ 2-oxidoreductase, EC 1.3.1.-, 1.3.1.84
   NADP+ + Propanoyl-CoA <=> H+ + NADPH + Propenoyl-CoA  (default)
   Genes: I6I11_08625
   Rhea 26454, 26455; KEGG R00919; MetaNetX MNXR102415

108. 6-phosphogluconolactonase, EC 3.1.1.31
   6-phospho-D-glucono-1,5-lactone + H2O => 6-Phospho-D-gluconate + H+  (default)
   Genes: I6I11_02210
   Rhea 12556, 12557; KEGG R02035; MetaNetX MNXR102539

109. Propionyl-CoA carboxylase, EC 6.4.1.3
   ATP + Bicarbonate + Propanoyl-CoA => ADP + H+ + (S)-Methylmalonyl-CoA + Phosphate  (default)
   Genes: I6I11_12325 and I6I11_12370
   Rhea 23720, 23721; KEGG R01859; MetaNetX MNXR103100

110. Pyridoxine:NADP+ 4-oxidoreductase, EC 1.1.1.65
   H+ + NADPH + Pyridoxal => NADP+ + Pyridoxine  (default)
   Genes: I6I11_10625
   Rhea 16129, 16130; KEGG R01708; MetaNetX MNXR103366

111. Sulfate adenylyltransferase, EC 2.7.7.4
   ATP + H+ + Sulfate => Adenosine 5'-phosphosulfate + Diphosphate  (default)
   Genes: I6I11_07420 and I6I11_07425
   Rhea 18133, 18134; KEGG R00529; MetaNetX MNXR104240

112. Adenylyl-sulfate kinase, EC 2.7.1.25
   Adenosine 5'-phosphosulfate + ATP => ADP + H+ + 3'-Phosphoadenylyl sulfate  (default)
   Genes: I6I11_07420
   Rhea 24152, 24153; KEGG R00509; MetaNetX MNXR95159

113. 3'-Phospho-5'-adenylyl sulfate 3'-phosphohydrolase, EC 3.1.3.7
   H2O + 3'-Phosphoadenylyl sulfate => Adenosine 5'-phosphosulfate + Phosphate  (default)
   Genes: I6I11_13500
   KEGG R00508; MetaNetX MNXR96322

114. Phosphoadenylyl-sulfate reductase (thioredoxin), EC 1.8.4.8
   3'-Phosphoadenylyl sulfate + Reduced thioredoxin => 2 H+ + Adenosine 3',5'-bisphosphate + Sulfite + Oxidized thioredoxin  (default)
   Genes: I6I11_07430 or I6I11_08370 or I6I11_09110
   KEGG R02021; MetaNetX MNXR102376

115. Succinyl-diaminopimelate desuccinylase, EC 3.5.1.18
   H2O + N-Succinyl-LL-2,6-diaminoheptanedioate => LL-2,6-Diaminoheptanedioate + Succinate  (default)
   Genes: I6I11_09530 or I6I11_13285 or I6I11_01010
   Rhea 22608, 22609; KEGG R02734; MetaNetX MNXR104300

116. Diaminopimelate epimerase, EC 5.1.1.7
   LL-2,6-Diaminoheptanedioate <=> Meso-2,6-Diaminoheptanedioate  (default)
   Genes: I6I11_03805
   Rhea 15393, 15394; KEGG R02735; MetaNetX MNXR97143

117. Diaminopimelate decarboxylase, EC 4.1.1.20
   Meso-2,6-Diaminoheptanedioate + H+ => CO2 + L-Lysine  (default)
   Genes: I6I11_01305
   Rhea 15101, 15102; KEGG R00451; MetaNetX MNXR97141

118. Lysine decarboxylase, EC 4.1.1.18
   H+ + L-Lysine => 1,5-Diaminopentane + CO2  (default)
   Genes: I6I11_01015
   Rhea 22352, 22353; KEGG R00462; MetaNetX MNXR101256

119. VanillinNAD oxidoreductase, EC 1.2.1.67
   H2O + NAD+ + Vanillin => 2 H+ + NADH + Vanillate  (default)
   Rhea 13309, 13310; KEGG R05699; MetaNetX MNXR105208

120. Vanillateoxygen oxidoreductase  demethylating, EC 1.14.13.82
   H+ + NADH + O2 + Vanillate => 3,4-Dihydroxybenzoate + Formaldehyde + H2O + NAD+  (default)
   Rhea 13021, 13022; KEGG R05274; MetaNetX MNXR105212

121. Protocatechuate 3 4 dioxygenase, EC 1.13.11.3
   3,4-Dihydroxybenzoate + O2 => Cis,cis-Butadiene-1,2,4-tricarboxylate + 2 H+  (default)
   Rhea 10084, 10085; KEGG R01631; MetaNetX MNXR102399

122. 3 carboxy cis cis muconate cycloisomerase, EC 5.5.1.2
   Cis,cis-Butadiene-1,2,4-tricarboxylate + H+ => 4-Carboxymuconolactone  (default)
   Rhea 23656, 23657; KEGG R03307; MetaNetX MNXR101765

123. 4-CARBOXYMUCONOLACTONE-DECARBOXYLASE-RXN, EC 4.1.1.44
   4-Carboxymuconolactone + H+ => 5-Oxo-4,5-dihydrofuran-2-acetate + CO2  (default)
   KEGG R03470; MetaNetX MNXR94999

124. 3-oxoadipate enol-lactone hydrolase, EC 3.1.1.24
   5-Oxo-4,5-dihydrofuran-2-acetate + H2O => 3-Oxoadipate + H+  (default)
   Rhea 10184, 10185; KEGG R02991; MetaNetX MNXR102247

125. Aldehyde dehydrogenase  formaldehyde  NAD, EC 1.2.1.46
   Formaldehyde + H2O + NAD+ => Formate + 2 H+ + NADH  (default)
   Genes: I6I11_10510 or I6I11_01660
   Rhea 16425, 16426; KEGG R00604; MetaNetX MNXR95732

Subsystem: Microbial metabolism in diverse environments